Relations of Homo sapiens MAP2K2 in Comparative Toxicogenomics Database, through Pathway Commons
Gene-to-gene relations here were derived automatically, often by joining two papers through a shared chemical. They need not mean that one gene acts on the other.

MAP2K2 changes the state of MAPK1 [PMID 1330321, 1381507, 3287375, 7559390, 7651428, 7898932 and 154 more]; MAPK3 [PMID 1330321, 1381507, 1835084, 3287375, 7535768, 7559390 and 1099 more].
MAP2K2 controls expression of RAD51 [PMID 21810436].
MAP2K2 has its expression controlled by FGF2 [PMID 37664457]; IGF1R [PMID 23094148].
MAP2K2 has its state changed by ABCC1 [PMID 12018890, 23052202, 26598702]; AQP9 [PMID 15336539, 16968895, 19100828, 23563754, 25953102, 26598702]; CSF3 [PMID 22940758, 26598702]; EGF; IL6 [PMID 8388392]; MRAS [PMID 11943669]; NPPA; PIN1 [PMID 20479004]; SLC2A1 [PMID 17064664, 26598702].
MAP2K2 is affected by (+)-catechin [PMID 21882252]; 1-chloro-2,4-dinitrobenzene; 17beta-estradiol [PMID 23094148, 27026707]; 17beta-hydroxy-5alpha-androstan-3-one [PMID 15466214]; 2,2',4,4'-Tetrabromodiphenyl ether [PMID 31675489]; 2,4,6-tribromophenol [PMID 31675489]; 2,4-dibromophenyl 2,4,6-tribromophenyl ether [PMID 31675489]; 2-(2-amino-3-methoxyphenyl)chromen-4-one [PMID 15466214, 20615082]; 3',5'-cyclic GMP [PMID 18225537]; 3,3',5,5'-tetrabromobisphenol A [PMID 31675489]; 4-(N-nitrosomethylamino)-1-(3-pyridyl)butan-1-one [PMID 21882252]; Antrocin [PMID 36565974]; Arsenic Trioxide [PMID 11304686, 20615082, 25419056, 26598702]; Bisphenol B [PMID 34186270]; Copper [PMID 30911355]; Delta(9)-tetrahydrocannabinol [PMID 15454482]; FR900359 [PMID 37730182]; Mercury [PMID 16823088]; N-acetyl-L-cysteine [PMID 18703135]; PhIP [PMID 22307971]; Selenium [PMID 19244175]; U0126 [PMID 14654170, 15331595, 15375559, 15547725, 15930308, 16000378 and 4 more]; acetylsalicylic acid [PMID 15928584]; acrolein [PMID 32845096]; adenosine [PMID 34070360].
MAP2K2 is affected by aflatoxin B1 [PMID 30157460]; all-trans-retinoic acid [PMID 19038232, 20615082]; alpha-mangostin [PMID 28722351]; aristolochic acid A [PMID 33212167]; arsenic acid [PMID 14674888]; arsenite(3-) [PMID 14674888]; benzo[a]pyrene [PMID 21882252, 27901495, 30157460]; bicalutamide [PMID 15466214]; bisphenol A [PMID 25181051, 30903817, 31601247, 33221593, 34186270, 36232920 and 1 more]; bortezomib [PMID 20977926]; cadmium atom [PMID 14499349]; cadmium dichloride [PMID 18703135]; caffeine [PMID 35688186]; cannabidiol [PMID 32992648]; celecoxib [PMID 16123214]; chelator [PMID 30911355]; chenodeoxycholic acid [PMID 32152650, 33819548]; cinnamaldehyde [PMID 17178418]; cisplatin [PMID 21444628]; cobalt dichloride [PMID 19376846]; copper(II) sulfate [PMID 10564177]; cordycepin [PMID 34070360]; crocidolite asbestos [PMID 18314537]; cyclosporin A [PMID 32152650]; decabromodiphenyl ether [PMID 31675489].
MAP2K2 is affected by deguelin [PMID 19336726]; deoxycholic acid [PMID 32152650, 33819548]; dibutyl phthalate [PMID 30218697]; dieldrin [PMID 15888667]; dimethyl sulfoxide [PMID 31265865]; dioxygen [PMID 32992648]; disodium selenite [PMID 18175754]; doxorubicin [PMID 17974986]; endosulfan [PMID 15888667]; fulvestrant [PMID 31601247]; geldanamycin [PMID 19167484]; genistein [PMID 19038232]; glycochenodeoxycholic acid [PMID 32152650, 33819548]; glycocholic acid [PMID 32152650, 33819548]; glycodeoxycholic acid [PMID 32152650, 33819548]; heptachlor [PMID 15888667]; hexachlorocyclohexane [PMID 15888667]; hyaluronic acid [PMID 12402308]; hydrogen peroxide [PMID 19038233]; ionomycin [PMID 15477007]; ivermectin [PMID 32959892]; lead diacetate [PMID 11861786]; lead(0) [PMID 19133285]; lipopolysaccharide [PMID 19010997, 21247645]; lycopene [PMID 17337101].
MAP2K2 is affected by ochratoxin A [PMID 25002221]; ozone [PMID 32845096, 32992648, 35430440]; paracetamol [PMID 33819548]; phorbol 13-acetate 12-myristate [PMID 11861786, 15477007, 20479004, 30218697]; phosphate [PMID 16763222]; pyocyanine [PMID 24015256]; pyrrolidine dithiocarbamate [PMID 15477007]; quercetin [PMID 35688186]; sarin [PMID 19522546]; sirolimus [PMID 15767555]; sodium arsenite [PMID 10564177, 11943669, 17384772, 24431212]; sorafenib [PMID 17341847, 18200035, 21187475]; tartrazine [PMID 33819548]; tetrahydropalmatine [PMID 20109541]; thimerosal [PMID 27188386]; urethane [PMID 28818685]; vanadyl sulfate [PMID 10564177, 11943669]; vanillin [PMID 17178418]; zinc sulfate [PMID 10564177, 11943669].